Ligand: GSK2239633A
Type: synthetic organic

Targets:
CCR4 [CCR4] (antagonist, selective; pIC50 7.8; human; PMID 23409871)
CCR5 [CCR5] (antagonist; pIC50 5.2; human; PMID 23409871)